Enzyme: D-tryptophan N-acetyltransferase
EC 2.3.1.34
Class: Transferases > Acyltransferases > Transferring groups other than aminoacyl groups
Systematic name: acetyl-CoA:D-tryptophan N-acetyltransferase
Also called: D-tryptophan acetyltransferase; acetyl-CoA-D-tryptophan-alpha-N-acetyltransferase

Reaction
  acetyl-CoA + D-tryptophan = CoA + N-acetyl-D-tryptophan

Reactions in KEGG
  Acetyl-CoA + D-Tryptophan <=> CoA + N-Acetyl-D-tryptophan (R02481)

Substrates
  acetyl-CoA; D-tryptophan

Products
  CoA; N-acetyl-D-tryptophan

History
  EC 2.3.1.34 created 1972

References
  Zenk MH and Schmitt J. Enzymatische Acetylierung von D-Tryptophan. Naturwissenschaften 51:510-511 (1964)
